Organism: Homo sapiens

Regulation collected from pathway and interaction resources:
- BIRC6+RPS27A complex activates [this gene product] [SIGNOR; PMID 34199813]
- BIRC6+UBA52 complex activates [this gene product] [SIGNOR; PMID 34199813]
- BIRC6+UBB complex activates [this gene product] [SIGNOR; PMID 34199813]
- BIRC6+UBC complex activates [this gene product] [SIGNOR; PMID 34199813]
- RPS27A+UBE2A complex activates [this gene product] [SIGNOR; PMID 34199813]
- RPS27A+UBE2B complex activates [this gene product] [SIGNOR; PMID 34199813]
- RPS27A+UBE2C complex activates [this gene product] [SIGNOR; PMID 34199813]
- RPS27A+UBE2D1 complex activates [this gene product] [SIGNOR; PMID 34199813]
- RPS27A+UBE2D2 complex activates [this gene product] [SIGNOR; PMID 34199813]
- RPS27A+UBE2D3 complex activates [this gene product] [SIGNOR; PMID 34199813]
- RPS27A+UBE2D4 complex activates [this gene product] [SIGNOR; PMID 34199813]
- RPS27A+UBE2E1 complex activates [this gene product] [SIGNOR; PMID 34199813]
- RPS27A+UBE2E2 complex activates [this gene product] [SIGNOR; PMID 34199813]
- RPS27A+UBE2E3 complex activates [this gene product] [SIGNOR; PMID 34199813]
- RPS27A+UBE2G1 complex activates [this gene product] [SIGNOR; PMID 34199813]
- RPS27A+UBE2G2 complex activates [this gene product] [SIGNOR; PMID 34199813]
- RPS27A+UBE2H complex activates [this gene product] [SIGNOR; PMID 34199813]
- RPS27A+UBE2I complex activates [this gene product] [SIGNOR; PMID 34199813]
- RPS27A+UBE2J1 complex activates [this gene product] [SIGNOR; PMID 34199813]
- RPS27A+UBE2J2 complex activates [this gene product] [SIGNOR; PMID 34199813]
- RPS27A+UBE2K complex activates [this gene product] [SIGNOR; PMID 34199813]
- RPS27A+UBE2L3 complex activates [this gene product] [SIGNOR; PMID 34199813]
- RPS27A+UBE2L5 complex activates [this gene product] [SIGNOR; PMID 34199813]
- RPS27A+UBE2L6 complex activates [this gene product] [SIGNOR; PMID 34199813]
- RPS27A+UBE2M complex activates [this gene product] [SIGNOR; PMID 34199813]
- RPS27A+UBE2N complex activates [this gene product] [SIGNOR; PMID 34199813]
- RPS27A+UBE2NL complex activates [this gene product] [SIGNOR; PMID 34199813]
- RPS27A+UBE2Q1 complex activates [this gene product] [SIGNOR; PMID 34199813]
- RPS27A+UBE2Q2 complex activates [this gene product] [SIGNOR; PMID 34199813]
- RPS27A+UBE2R2 complex activates [this gene product] [SIGNOR; PMID 34199813]
- RPS27A+UBE2S complex activates [this gene product] [SIGNOR; PMID 34199813]
- RPS27A+UBE2T complex activates [this gene product] [SIGNOR; PMID 34199813]
- RPS27A+UBE2U complex activates [this gene product] [SIGNOR; PMID 34199813]
- RPS27A+UBE2V1 complex activates [this gene product] [SIGNOR; PMID 34199813]
- RPS27A+UBE2V2 complex activates [this gene product] [SIGNOR; PMID 34199813]
- RPS27A+UBE2W complex activates [this gene product] [SIGNOR; PMID 34199813]
- RPS27A+UBE2Z complex activates [this gene product] [SIGNOR; PMID 34199813]
- UBA52+UBE2A complex activates [this gene product] [SIGNOR; PMID 34199813]
- UBA52+UBE2B complex activates [this gene product] [SIGNOR; PMID 34199813]
- UBA52+UBE2C complex activates [this gene product] [SIGNOR; PMID 34199813]
- UBA52+UBE2D1 complex activates [this gene product] [SIGNOR; PMID 34199813]
- UBA52+UBE2D2 complex activates [this gene product] [SIGNOR; PMID 34199813]
- UBA52+UBE2D3 complex activates [this gene product] [SIGNOR; PMID 34199813]
- UBA52+UBE2D4 complex activates [this gene product] [SIGNOR; PMID 34199813]
- UBA52+UBE2E1 complex activates [this gene product] [SIGNOR; PMID 34199813]
- UBA52+UBE2E2 complex activates [this gene product] [SIGNOR; PMID 34199813]
- UBA52+UBE2E3 complex activates [this gene product] [SIGNOR; PMID 34199813]
- UBA52+UBE2G1 complex activates [this gene product] [SIGNOR; PMID 34199813]
- UBA52+UBE2G2 complex activates [this gene product] [SIGNOR; PMID 34199813]
- UBA52+UBE2H complex activates [this gene product] [SIGNOR; PMID 34199813]
- UBA52+UBE2I complex activates [this gene product] [SIGNOR; PMID 34199813]
- UBA52+UBE2J1 complex activates [this gene product] [SIGNOR; PMID 34199813]
- UBA52+UBE2J2 complex activates [this gene product] [SIGNOR; PMID 34199813]
- UBA52+UBE2K complex activates [this gene product] [SIGNOR; PMID 34199813]
- UBA52+UBE2L3 complex activates [this gene product] [SIGNOR; PMID 34199813]
- UBA52+UBE2L5 complex activates [this gene product] [SIGNOR; PMID 34199813]
- UBA52+UBE2L6 complex activates [this gene product] [SIGNOR; PMID 34199813]
- UBA52+UBE2M complex activates [this gene product] [SIGNOR; PMID 34199813]
- UBA52+UBE2N complex activates [this gene product] [SIGNOR; PMID 34199813]
- UBA52+UBE2NL complex activates [this gene product] [SIGNOR; PMID 34199813]
- UBA52+UBE2Q1 complex activates [this gene product] [SIGNOR; PMID 34199813]
- UBA52+UBE2Q2 complex activates [this gene product] [SIGNOR; PMID 34199813]
- UBA52+UBE2R2 complex activates [this gene product] [SIGNOR; PMID 34199813]
- UBA52+UBE2S complex activates [this gene product] [SIGNOR; PMID 34199813]
- UBA52+UBE2T complex activates [this gene product] [SIGNOR; PMID 34199813]
- UBA52+UBE2U complex activates [this gene product] [SIGNOR; PMID 34199813]
- UBA52+UBE2V1 complex activates [this gene product] [SIGNOR; PMID 34199813]
- UBA52+UBE2V2 complex activates [this gene product] [SIGNOR; PMID 34199813]
- UBA52+UBE2W complex activates [this gene product] [SIGNOR; PMID 34199813]
- UBA52+UBE2Z complex activates [this gene product] [SIGNOR; PMID 34199813]
- UBB+UBE2A complex activates [this gene product] [SIGNOR; PMID 34199813]
- UBB+UBE2B complex activates [this gene product] [SIGNOR; PMID 34199813]
- UBB+UBE2C complex activates [this gene product] [SIGNOR; PMID 34199813]
- UBB+UBE2D1 complex activates [this gene product] [SIGNOR; PMID 34199813]
- UBB+UBE2D2 complex activates [this gene product] [SIGNOR; PMID 34199813]
- UBB+UBE2D3 complex activates [this gene product] [SIGNOR; PMID 34199813]
- UBB+UBE2D4 complex activates [this gene product] [SIGNOR; PMID 34199813]
- UBB+UBE2E1 complex activates [this gene product] [SIGNOR; PMID 34199813]
- UBB+UBE2E2 complex activates [this gene product] [SIGNOR; PMID 34199813]
- UBB+UBE2E3 complex activates [this gene product] [SIGNOR; PMID 34199813]
- UBB+UBE2G1 complex activates [this gene product] [SIGNOR; PMID 34199813]
- UBB+UBE2G2 complex activates [this gene product] [SIGNOR; PMID 34199813]
- UBB+UBE2H complex activates [this gene product] [SIGNOR; PMID 34199813]
- UBB+UBE2I complex activates [this gene product] [SIGNOR; PMID 34199813]
- UBB+UBE2J1 complex activates [this gene product] [SIGNOR; PMID 34199813]
- UBB+UBE2J2 complex activates [this gene product] [SIGNOR; PMID 34199813]
- UBB+UBE2K complex activates [this gene product] [SIGNOR; PMID 34199813]
- UBB+UBE2L3 complex activates [this gene product] [SIGNOR; PMID 34199813]
- UBB+UBE2L5 complex activates [this gene product] [SIGNOR; PMID 34199813]
- UBB+UBE2L6 complex activates [this gene product] [SIGNOR; PMID 34199813]
- UBB+UBE2M complex activates [this gene product] [SIGNOR; PMID 34199813]
- UBB+UBE2N complex activates [this gene product] [SIGNOR; PMID 34199813]
- UBB+UBE2NL complex activates [this gene product] [SIGNOR; PMID 34199813]
- UBB+UBE2Q1 complex activates [this gene product] [SIGNOR; PMID 34199813]
- UBB+UBE2Q2 complex activates [this gene product] [SIGNOR; PMID 34199813]
- UBB+UBE2R2 complex activates [this gene product] [SIGNOR; PMID 34199813]
- UBB+UBE2S complex activates [this gene product] [SIGNOR; PMID 34199813]
- UBB+UBE2T complex activates [this gene product] [SIGNOR; PMID 34199813]
- UBB+UBE2U complex activates [this gene product] [SIGNOR; PMID 34199813]
- UBB+UBE2V1 complex activates [this gene product] [SIGNOR; PMID 34199813]
- UBB+UBE2V2 complex activates [this gene product] [SIGNOR; PMID 34199813]
- UBB+UBE2W complex activates [this gene product] [SIGNOR; PMID 34199813]
- UBB+UBE2Z complex activates [this gene product] [SIGNOR; PMID 34199813]
- UBC+UBE2A complex activates [this gene product] [SIGNOR; PMID 34199813]
- UBC+UBE2B complex activates [this gene product] [SIGNOR; PMID 34199813]
- UBC+UBE2C complex activates [this gene product] [SIGNOR; PMID 34199813]
- UBC+UBE2D1 complex activates [this gene product] [SIGNOR; PMID 34199813]
- UBC+UBE2D2 complex activates [this gene product] [SIGNOR; PMID 34199813]
- UBC+UBE2D3 complex activates [this gene product] [SIGNOR; PMID 34199813]
- UBC+UBE2D4 complex activates [this gene product] [SIGNOR; PMID 34199813]
- UBC+UBE2E1 complex activates [this gene product] [SIGNOR; PMID 34199813]
- UBC+UBE2E2 complex activates [this gene product] [SIGNOR; PMID 34199813]
- UBC+UBE2E3 complex activates [this gene product] [SIGNOR; PMID 34199813]
- UBC+UBE2G1 complex activates [this gene product] [SIGNOR; PMID 34199813]
- UBC+UBE2G2 complex activates [this gene product] [SIGNOR; PMID 34199813]
- UBC+UBE2H complex activates [this gene product] [SIGNOR; PMID 34199813]
- UBC+UBE2I complex activates [this gene product] [SIGNOR; PMID 34199813]
- UBC+UBE2J1 complex activates [this gene product] [SIGNOR; PMID 34199813]
- UBC+UBE2J2 complex activates [this gene product] [SIGNOR; PMID 34199813]
- UBC+UBE2K complex activates [this gene product] [SIGNOR; PMID 34199813]
- UBC+UBE2L3 complex activates [this gene product] [SIGNOR; PMID 34199813]
- UBC+UBE2L5 complex activates [this gene product] [SIGNOR; PMID 34199813]
- UBC+UBE2L6 complex activates [this gene product] [SIGNOR; PMID 34199813]
- UBC+UBE2M complex activates [this gene product] [SIGNOR; PMID 34199813]
- UBC+UBE2N complex activates [this gene product] [SIGNOR; PMID 34199813]
- UBC+UBE2NL complex activates [this gene product] [SIGNOR; PMID 34199813]
- UBC+UBE2Q1 complex activates [this gene product] [SIGNOR; PMID 34199813]
- UBC+UBE2Q2 complex activates [this gene product] [SIGNOR; PMID 34199813]
- UBC+UBE2R2 complex activates [this gene product] [SIGNOR; PMID 34199813]
- UBC+UBE2S complex activates [this gene product] [SIGNOR; PMID 34199813]
- UBC+UBE2T complex activates [this gene product] [SIGNOR; PMID 34199813]
- UBC+UBE2U complex activates [this gene product] [SIGNOR; PMID 34199813]
- UBC+UBE2V1 complex activates [this gene product] [SIGNOR; PMID 34199813]
- UBC+UBE2V2 complex activates [this gene product] [SIGNOR; PMID 34199813]
- UBC+UBE2W complex activates [this gene product] [SIGNOR; PMID 34199813]
- UBC+UBE2Z complex activates [this gene product] [SIGNOR; PMID 34199813]

Intercellular roles and location: intracellular

Target: TRIM4
Identifier: Q9C037
Protein name: E3 ubiquitin-protein ligase TRIM4